Illustration of neuronal and astrocytic pathways implicated in the disease according to the top scoring genes according to our integrated ranking
System-Level Analysis of Alzheimer’s Disease Prioritizes Candidate Genes for Neurodegeneration. Jeffrey L. Brabec, et al. Front Genet. 2021;12:625246. PMC8056044, FIGURE 6

Illustration of neuronal and astrocytic pathways implicated in the disease according to the top scoring genes according to our integrated ranking. (A) Loss of signal from BDNF to PFN1 downregulates the activity of the gene, impairing F-actin structure in the neuron and astrocyte. (B) IQSEC1 mediates AMPAR and NMDAR receptor internalization. (C) PAK2 activity is partially regulated by the CDC42 GTPase which is activated by binding of the SLIT protein to ROBO at the membrane. This activity can be interrupted by the activity of SRGAP1 which inhibits ROBO signaling. (D) ENAH can bind to both ROBO and Fe65. When bound to ROBO it acts to inhibit actin polymerization and motility, but while bound to Fe65 and the AICD the ROBO pathway functions normally, promoting cell motility, and actin polymerization. (E) PRKCSH co-localizes with IP3Rs increasing calcium current through the channels, increasing cytosolic levels of Ca2+. (F) UBE2J2 and MOGS are both involved in the proper regulation of intra-ER processes. Impairment of the proper activity of post-translational modification by MOGS could drive ERAD mediated by ubiquitination by UBE2J2. (G) EDF1 is also a transcriptional regulator for PPAR-gamma. Activation of PPAR-gamma helps to regulate disturbed metabolic states and A plaque clearance. (H) HDAC3 regulates transcription of many genes that have an effect on Aβ burden, microglial activation, and dendritic spine density.

Text mining of the figure suggests these Homo sapiens genes: APP, ENAH, SRGAP1, UBE2J2, PFN1, MOGS, PAK2, PRKCSH, BDNF, HDAC3, EDF1
